Organism: Trichormus variabilis (strain ATCC 29413 / PCC 7937) (Anabaena variabilis)

Sub-pathway: chorismate from D-erythrose 4-phosphate and phosphoenolpyruvate
Step 2 of 7: 3-dehydroquinate synthase, gene aroB (Ava_4386), UniProt Q3M4V2, EC 4.2.3.4
  7-phospho-2-dehydro-3-deoxy-D-arabino-heptonate = 3-dehydroquinate + phosphate [RHEA:21968]
  Cofactors: Co(2+), Zn(2+), NAD(+)
  Location: Cytoplasm
  Function: Catalyzes the conversion of 3-deoxy-D-arabino-heptulosonate 7-phosphate (DAHP) to dehydroquinate (DHQ).
  Evidence for the pathway: by sequence model
Step 4 of 7: Shikimate dehydrogenase (NADP(+)), gene aroE (Ava_3106), UniProt Q3M8H2, EC 1.1.1.25
  shikimate + NADP(+) = 3-dehydroshikimate + NADPH + H(+) [RHEA:17737]
  Function: Involved in the biosynthesis of the chorismate, which leads to the biosynthesis of aromatic amino acids. Catalyzes the reversible NADPH linked reduction of 3-dehydroshikimate (DHSA) to yield shikimate (SA).
  Evidence for the pathway: by sequence model
Step 5 of 7: Shikimate kinase, gene aroK (Ava_0553), UniProt Q3MFQ9, EC 2.7.1.71
  shikimate + ATP = 3-phosphoshikimate + ADP + H(+) [RHEA:13121]
  Cofactors: Mg(2+)
  Location: Cytoplasm
  Function: Catalyzes the specific phosphorylation of the 3-hydroxyl group of shikimic acid using ATP as a cosubstrate.
  Evidence for the pathway: by sequence model
Step 6 of 7: 3-phosphoshikimate 1-carboxyvinyltransferase, gene aroA (Ava_2259), UniProt Q3MAV9, EC 2.5.1.19
  3-phosphoshikimate + phosphoenolpyruvate => 5-O-(1-carboxyvinyl)-3-phosphoshikimate + phosphate [RHEA:21256]
  Location: Cytoplasm
  Function: Catalyzes the transfer of the enolpyruvyl moiety of phosphoenolpyruvate (PEP) to the 5-hydroxyl of shikimate-3-phosphate (S3P) to produce enolpyruvyl shikimate-3-phosphate and inorganic phosphate.
  Evidence for the pathway: by sequence model
Step 7 of 7: Chorismate synthase, gene aroC (Ava_0589), UniProt Q3MFM3, EC 4.2.3.5
  5-O-(1-carboxyvinyl)-3-phosphoshikimate = chorismate + phosphate [RHEA:21020]
  Cofactors: FMNH2
  Evidence for the pathway: by sequence model

Pathway: chorismate biosynthesis (metabolic intermediate biosynthesis) in Trichormus variabilis (strain ATCC 29413 / PCC 7937) (Anabaena variabilis).
